Possible Homo sapiens genes, matched automatically to the figure's text: AKT1, AKT2, AKT3, BAD, CHUK, ATP5F1A, PTEN, CREB1, PIK3CA, PIK3CB, PIK3CD, PIK3CG, PIK3R3, PIK3R4, PIK3R5, PIK3R6, PIK3R1, PIK3R2, FOXO1, FOXO3, FOXO4, FOXO6, RPS6KB2, TSC2, MTOR

Caption: (A) Graphic representation of the diseases of signal transduction by growth factor receptors and (B) second messengers reactome pathway, influenced as a response to ST-1 in the human genome.
Paper: Gastroprotection against Rat Ulcers by Nephthea Sterol Derivative. Tarik A. Mohamed, et al. Biomolecules. 2021 Aug;11(8):1247. PMC8393318, F8a
Pathway figure: Gastroprotection against Rat Ulcers by Nephthea Sterol Derivative
